hmcn1 (ZFIN:ZDB-GENE-041014-322)
Organism: Danio rerio
Type: Gene Ontology causal activity model

Annotated activities:
- hmcn1 acts causally upstream of or within fin morphogenesis [PMID 20419147]
- hmcn1 acts causally upstream of or within basement membrane organization [PMID 20419147]
- hmcn1 acts causally upstream of or within fin development [PMID 9007245]